Pathway: phosphatidylglycerol biosynthesis
Organism: Yersinia pseudotuberculosis serotype I (strain IP32953)

Class: Phospholipid metabolism

Sub-pathway: phosphatidylglycerol from CDP-diacylglycerol
Step 1 of 2: CDP-diacylglycerol--glycerol-3-phosphate 3-phosphatidyltransferase, gene pgsA (YPTB1737), UniProt Q66BN4, EC 2.7.8.5
  a CDP-1,2-diacyl-sn-glycerol + sn-glycerol 3-phosphate = a 1,2-diacyl-sn-glycero-3-phospho-(1'-sn-glycero-3'-phosphate) + CMP + H(+) [RHEA:12593]
  Location: Cell inner membrane; Multi-pass membrane protein
  Evidence for the pathway: by sequence model
